SAM35 (SGD:S000001125)
Organism: Saccharomyces cerevisiae S288C
Type: Gene Ontology causal activity model

Annotated activities:
- SAM35 acts in protein insertion into mitochondrial outer membrane [mutant phenotype: PMID 15067005, PMID 15326197, PMID 18039934]
- SAM35 has no recorded molecular function [no data found: GO_REF:0000015]
Other statements:
- SAM35 (located in mitochondrial outer membrane) [direct assay: PMID 15067005]
- SAM35 (located in mitochondrial outer membrane) [direct assay: PMID 15205677]
- SAM35 (located in mitochondrial outer membrane) [high throughput direct assay: PMID 16407407]
- SAM35 (located in mitochondrion) [high throughput direct assay: PMID 16823961]
- SAM35 (located in mitochondrion) [high throughput direct assay: PMID 24769239]
- SAM35 (part of SAM complex) [direct assay: PMID 15067005]
- SAM35 (part of SAM complex) [direct assay: PMID 15205677]
- SAM35 (part of SAM complex) [mutant phenotype: PMID 15205677]